Type: synthetic organic, approved drug

Targets:
carbonic anhydrase 1 [CA1] (inhibitor, inhibition; pKi 5.9-7.1; human; PMID 17125255, 15686894)
carbonic anhydrase 12 [CA12] (inhibitor, inhibition; pKi 7.3; human; PMID 15686894)
carbonic anhydrase 4 [CA4] (inhibitor, inhibition; pKi 4.8; human; PMID 17125255)

Ligand: diclofenamide